Organism: Various betaproteobacteria
Source: RegPrecise 3
Regulator type: Transcription factor
Regulation mode: repressor (activator)
Genomes: Neisseria meningitidis MC58 (10 genes); Chromobacterium violaceum ATCC 12472 (9 genes)
Most common sites: GTGTTATTATAGTACAA, TTGTAATTTTGTTACAA, GTGTAGTATTACTACTC, GAGTAGTAATACTACAC, TTGTAACAAAATTACAA, TTGTACTATAATAACAC

Regulated gene orthologs, most conserved first:
- zwf (Glucose-6-phosphate 1-dehydrogenase (EC 1.1.1.49)): 2 of 2 genomes (NMB1392, CV0145)
- pgl (6-phosphogluconolactonase (EC 3.1.1.31), eukaryotic type): 2 of 2 genomes (NMB1391, CV0146)
- glk (Glucokinase (EC 2.7.1.2)): 2 of 2 genomes (NMB1390, CV0147)
- hexR (Central carbohydrate metabolism transcription regulator HexR, RpiR family): 2 of 2 genomes (NMB1389, CV0148)
- pgi (Glucose-6-phosphate isomerase (EC 5.3.1.9)): 2 of 2 genomes (NMB1388, CV0149)
- edd (Phosphogluconate dehydratase (EC 4.2.1.12)): 2 of 2 genomes (NMB1393, CV0144)
- eda (2-dehydro-3-deoxyphosphogluconate aldolase (EC 4.1.2.14)): 2 of 2 genomes (NMB1394, CV0143)
- gntU (Low-affinity gluconate/H+ symporter GntU): 1 of 2 genomes (NMB2027)
- gntK (Gluconokinase (EC 2.7.1.12)): 1 of 2 genomes (NMB2028)
- tal (Transaldolase (EC 2.2.1.2)): 1 of 2 genomes (NMB0351)
- ptsHI (PTS system, glucose-specific IIA component (EC 2.7.1.69) / Phosphocarrier protein of PTS system / Phosphoenolpyruvate-protein phosphotransferase of PTS system (EC 2.7.3.9)): 1 of 2 genomes (CV0980)
- ptsG (PTS system, glucose-specific IIB component (EC 2.7.1.69) / PTS system, glucose-specific IIC component (EC 2.7.1.69)): 1 of 2 genomes (CV0979)

Regulog: HexR - Various betaproteobacteria
Biological process: Central carbohydrate metabolism
Effector: 2-keto-3-deoxy-6-phosphogluconate
Regulator family: RpiR
